A working model for auxin control of the interdigitated pattern of plant PCs
Pavement cells: a model system for non-transcriptional auxin signalling and crosstalks. Jisheng Chen, et al. J Exp Bot. 2015 Aug;66(16):4957-4970. PMC4598803, F1

A working model for auxin control of the interdigitated pattern of plant PCs. (A) PCs highlighted to show lobes and indentations. The additional white arrows indicate lobes. (B) Schematic view of the coordination of two mutually exclusive ROP signalling pathways by both auxin and cytokinin signalling on the basis of known components, including ABP1, TMK, ROP2, ROP6, PIN1, RIC4, RIC1, KTN1, CRE1/AHK3, and ARR20. (C) A model for auxin- and cytokinin-based integrated control of interdigitated pattern through both inter- and intracellular coordination of the ROP2 and ROP6 pathways. On one hand, interdigitated growth of PCs is regulated by an auxin-dependent self-organizing mechanism. Auxin activates the ROP2 pathway via the cell surface ABP1–TMK auxin receptor complex and subsequent downstream RopGEF. Both the ROP2–RIC4 pathway and PID/PP2A-mediated phosphorylation switch polarizes PIN1 to nascent lobe tips, where it exports auxin to locally amplify extracellular auxin through the ROP2–PIN1 positive feedback loop. PIN1-exported auxin at the lobe sites can diffuse across the cell wall to coordinately activate ROP6–RIC1 at the complementary indenting site through another ABP1–TMK auxin receptor complex. Mutual inhibition of the ROP2 and ROP6 pathways maintains ROP polarity and promotes lobe protrusion and neck indentation. On the other hand, ARR20, the positive regulator of cytokinin signalling, acts upstream of ROP2 to suppress the formation of the interdigitated pattern.

Possible Homo sapiens genes, matched automatically to the figure's text: SNAP25, DBNL, PIN1, AKT1S1, RIC1, KTN1
